Protein ubiquitination in Fusarium solani (Filamentous fungus)

Class: Protein modification

Member: Ubiquitin-conjugating enzyme E2 2, gene UBC2, UniProt P78717, EC 2.3.2.23
  S-ubiquitinyl-[E1 ubiquitin-activating enzyme]-L-cysteine + [E2 ubiquitin-conjugating enzyme]-L-cysteine = [E1 ubiquitin-activating enzyme]-L-cysteine + S-ubiquitinyl-[E2 ubiquitin-conjugating enzyme]-L-cysteine.
  Location: Cytoplasm. Nucleus
  Function: E2 ubiquitin-conjugating enzyme that accepts ubiquitin from the ubiquitin-activating enzyme E1 and transfers it to a E3 ubiquitin-protein ligase. Plays a role in transcription regulation by catalyzing the monoubiquitination of histone H2B to form H2BK123ub1. H2BK123ub1 gives a specific tag for epigenetic transcriptional activation and is also a prerequisite for H3K4me and H3K79me formation. Together with the E3 enzyme RAD18, monoubiquitinates PCNA to promote two parallel branches of the DNA damage tolerance (DDT) pathway (also known as the post-replication repair (PRR) pathway) that bypasses replication-blocking lesions without removing them; PCNA monoubiquitination promotes the translesion synthesis (TLS) pathway and leads to the recruitment of translesion polymerases for lesion bypass, whereas further PCNA polyubiquitination promotes template-switching (TS) to the newly synthesized sister chromatid for synthesis past the lesion. Also involved in the N-end rule-dependent protein degradation and in sporulation. Also involved in the N-end rule-dependent protein degradation and in sporulation (By similarity).
  Evidence for the pathway: by sequence model
